Ovarian infertility
Organism: Mus musculus. WikiPathways WP273.
This pathway was inferred from Homo sapiens pathway WP34(r20749)] with a 91% conversion rate.
Classified as: urogenital disease pathway; infertility; granulosa cell; oocyte

Ovarian ’bottleneck’ genes associated with infertility 
A valuable approach to the study of infertility is the comparison of mutations of individual human and mouse genes associated with infertility phenotypes. The individual gene pages in the OKdb (Ovarian Kaleidoscope Database: http://ovary.stanford.edu) contain information on associated fertility phenotypes sorted by ovarian and nonovarian defects and by subfertility or infertility. If one searches for null mutations (under ’mutation type’) causing infertility (’infertile - ovarian defect’, under ’female fertility status’) in mice (under ’species’), 44 gene entries are found. The expression of these infertility genes in the oocyte and granulosa cells together with their cellular localization is presented in Ovarian Infertility gene map. The theca cell genes are not presented because most publications emphasize granulosa cell studies.


Also drawn, without a connecting line: (Fig-alpha, Dmc1, Atm, Mlh1, Msh5); (Zp3, Zp2); (Pgr, Esr2, Vdr, Nr5a1, Tbp, Ncor1, Nrip1, Egr1, Cebpb); (Cdkn1b, Ccnd2, Cdk4); (Prlr, Fshr, Lhcgr); Bmpr1b; Syne2; Cyp19a1; Dazl; Gja4; Ptger2; Smpd1

Members (31): Bmpr1b, Prlr, Fshr, Lhcgr, Zp3, Dmc1, Atm, Mlh1, Msh5, Gdf9, Zp2, Smpd1, Dazl, Gja4, Inha, Smad3, Pgr, Esr2, Vdr, Nr5a1, Tbp, Ncor1, Nrip1, Egr1, Cebpb, Ptger2, Cdkn1b, Ccnd2, Cdk4, Cyp19a1, Syne2

Diagram labels: Granulosa Cell; Oocyte; Cytoplasm; Nucleus; Ooplasm